Pathway: monensin biosynthesis
Organism: Streptomyces virginiae (Streptomyces cinnamonensis)

Class: Antifungal biosynthesis

Member: Monensin polyketide synthase acyl carrier protein, UniProt P41174
  Function: Acyl carrier protein.
Member: Putative polyketide beta-ketoacyl synthase 1, UniProt P41175, EC 2.3.1.-
Member: Putative polyketide beta-ketoacyl synthase 2, UniProt P41176, EC 2.3.1.-
Member: Monensin polyketide synthase putative ketoacyl reductase, UniProt P41177, EC 1.3.1.-
Member: Granaticin polyketide synthase bifunctional cyclase/dehydratase, UniProt P41178
  Function: Is needed for correct cyclization of the oligoketide leading to isochromanequinone formation.
